Target: H3Y1
Organism: Homo sapiens
Identifier: P0DPK2
Protein name: Histone H3.Y

Regulation collected from pathway and interaction resources:
- ATXN7+ATXN7L3+ENY2+KAT2A+KAT2B+SGF29+SUPT20H+SUPT3H+SUPT7L+TADA1+TADA2B+TADA3+TAF10+TAF12+TAF1A+TAF2+TAF5L+TAF6L+TAF8+TAF9+TRRAP+USP22 complex inhibits H3Y1 [SIGNOR; PMID 34811519]
- HDAC1+MORF4L1+PHF12+SIN3B complex inhibits H3Y1 [SIGNOR; PMID 21041487]
- KAT2A (Histone acetyltransferase KAT2A) inhibits H3Y1 [SIGNOR; PMID 34811519]
- KAT2B (Histone acetyltransferase KAT2B) inhibits H3Y1 [SIGNOR; PMID 34811519]
- SLBP (Histone RNA hairpin-binding protein) activates H3Y1 [SIGNOR; PMID 19155325]
- Acetylation at Lys10 by KAT2A [SIGNOR; PMID 34811519]; TAF10 [SIGNOR; PMID 34811519]; SUPT3H [SIGNOR; PMID 34811519]; ATXN7L3 [SIGNOR; PMID 34811519]; TADA2B [SIGNOR; PMID 34811519]; USP22 [SIGNOR; PMID 34811519]; SUPT7L [SIGNOR; PMID 34811519]; TAF1A [SIGNOR; PMID 34811519]; TAF8 [SIGNOR; PMID 34811519]; TAF6L [SIGNOR; PMID 34811519]; TAF5L [SIGNOR; PMID 34811519]; TADA3 [SIGNOR; PMID 34811519]; KAT2B [SIGNOR; PMID 34811519]; ENY2 [SIGNOR; PMID 34811519]; TRRAP [SIGNOR; PMID 34811519]; ATXN7 [SIGNOR; PMID 34811519]; TAF2 [SIGNOR; PMID 34811519]; TAF12 [SIGNOR; PMID 34811519]; TAF9 [SIGNOR; PMID 34811519]; TADA1 [SIGNOR; PMID 34811519]; SGF29 [SIGNOR; PMID 34811519]; SUPT20H [SIGNOR; PMID 34811519]

Intercellular roles and location: intracellular